(-)-beta-caryophyllene synthase
EC 4.2.3.57
Class: Lyases > Carbon-oxygen lyases > Acting on phosphates
Systematic name: (2E,6E)-farnesyl-diphosphate diphosphate-lyase [(-)-beta-caryophyllene-forming]
Also called: beta-caryophyllene synthase; (2E,6E)-farnesyl-diphosphate diphosphate-lyase (caryophyllene-forming)

Reaction
  (2E,6E)-farnesyl diphosphate = (-)-beta-caryophyllene + diphosphate

Reactions in KEGG
  trans,trans-Farnesyl diphosphate <=> beta-Caryophyllene + Diphosphate (R08541)

Substrates
  (2E,6E)-farnesyl diphosphate

Products
  (-)-beta-caryophyllene; diphosphate

Pathways
  Sesquiterpenoid and triterpenoid biosynthesis (map00909)
  Biosynthesis of secondary metabolites (map01110)

Comment
  Widely distributed in higher plants, cf. EC 4.2.3.89 (+)-beta-caryophyllene synthase.

Orthologs
  alpha-humulene/beta-caryophyllene synthase (TPS21, K14184): Arabidopsis TPS21
  beta-caryophyllene synthase (QHS1, K15808)

History
  EC 4.2.3.57 created 2011, modified 2011

References
  Cai Y et al. A cDNA clone for beta-caryophyllene synthase from Artemisia annua. Phytochemistry 61:523-9 (2002) PMID:12409018
